Organism: Bos taurus
Type: enzyme
General function: Carbohydrate transport and metabolism
Specific function: DNA-binding transcriptional repressor. May interact with and stimulate the activity of the PRC2 complex, which methylates 'Lys-9' and 'Lys-27' residues of histone H3.

Associated metabolites
Zinc

Protein: Zinc finger protein AEBP2 (gene AEBP2, UniProt A4FV57, BMDBP02404)